Reaction: D-Ribose 5-phosphate + PrsA <-> Enzyme-ligand complex (SABIO-RK)

Mycobacterium tuberculosis: ribose-phosphate diphosphokinase (EC 2.7.6.1), prs (P9WKE3). Source: Biochemical characterization of the Mycobacterium tuberculosis phosphoribosyl-1-pyrophosphate synthetase (PMID 21045009).
  - D-Ribose 5-phosphate + PrsA => Enzyme-ligand complex; activated by Phosphate; cofactor Mn2+; concentration(Mn2+) 0.002 M, concentration(PrsA) 7e-05 M, concentration(D-Ribose 5-phosphate) 0 to 0.0001 M, Kd(D-Ribose 5-phosphate) 2.48e-05 ± 6.77e-06 M
  - D-Ribose 5-phosphate + PrsA => Enzyme-ligand complex; activated by Phosphate; cofactor Mn2+; concentration(D-Ribose 5-phosphate) 0 to 0.0001 M, concentration(Mn2+) 0.002 M, Kd(D-Ribose 5-phosphate) 2.136e-05 ± 4.84e-06 M, concentration(AMP-PNP) 0.005 M, concentration(PrsA) 7e-05 M